Cosibelimab (USAN/INN)
KEGG drug D11946
Also called: Cosibelimab-ipdl; Unloxcyt (TN)

Properties:
- Formula: C6388H9912N1716O2032S44
- Exact mass: 144583.2744
- Mol weight: 144672.28
- Type: Peptide Monoclonal antibody
- Sequence: (Heavy chain) EVQLVQSGAE VKKPGSSVKV SCKASGGTFS RSAISWVRQA PGQGLEWMGV IIPAFGEANY AQKFQGRVTI TADESTSTAY MELSSLRSED TAVYYCARGR QMFGAGIDFW GQGTLVTVSS ASTKGPSVFP LAPSSKSTSG GTAALGCLVK DYFPEPVTVS WNSGALTSGV HTFPAVLQSS GLYSLSSVVT VPSSSLGTQT YICNVNHKPS NTKVDKKVEP KSCDKTHTCP PCPAPELLGG PSVFLFPPKP KDTLMISRTP EVTCVVVDVS HEDPEVKFNW YVDGVEVHNA KTKPREEQYN STYRVVSVLT VLHQDWLNGK EYKCKVSNKA LPAPIEKTIS KAKGQPREPQ VYTLPPSRDE LTKNQVSLTC LVKGFYPSDI AVEWESNGQP ENNYKTTPPV LDSDGSFFLY SKLTVDKSRW QQGNVFSCSV MHEALHNHYT QKSLSLSPGK (Light chain) NFMLTQPHSV SESPGKTVTI SCTRSSGSID SNYVQWYQQR PGSAPTTVIY EDNQRPSGVP DRFSGSIDSS SNSASLTISG LKTEDEADYY CQSYDSNNRH VIFGGGTKLT VLGQPKAAPS VTLFPPSSEE LQANKATLVC LISDFYPGAV TVAWKADSSP VKAGVETTTP SKQSNNKYAA SSYLSLTPEQ WKSHRSYSCQ VTHEGSTVEK TVAPTECS (Disulfide bridge: H22-H96, H147-H203, H223-L217, H229-H'229, H232-H'232, H264-H324, H370-H428, H'22-H'96, H'147-H'203, H'223-L'217, H'264-H'324, H'370-H'428, L22-L91, L140-L199, L'22-L'91, L'140-L'199)

Efficacy:
- Antineoplastic, Immune checkpoint inhibitor, Anti-PD-L1 antibody

Diseases:
- Squamous cell carcinoma

Targets:
- PDL1 (CD274)

Pathways of the targets:
- Cell adhesion molecule (CAM) interaction (hsa04514)
- PD-L1 expression and PD-1 checkpoint pathway in cancer (hsa05235)

Class:
- Antineoplastic
- DG02938  Immune checkpoint inhibitor

Classification:
- Drug groups > Antineoplastic > DG02938  Immune checkpoint inhibitor
- Target-based classification of drugs > Cell surface molecules and ligands > Other cell surface molecules > Immune checkpoints > PDL1 (CD274)
- New drug approvals in the USA [br08319.html] > New molecular entities and new therapeutic biological products
- New drug approvals in the USA, Europe and Japan [br08328.html] > Approval dates by FDA, EMA and PMDA

Comment:
- Product: D11946<US>

Cross-references:
- CAS: 2216751-26-5
- PubChem: 497620359
